Relations of Homo sapiens HNRNPUL2 in Comparative Toxicogenomics Database, through Pathway Commons
Gene-to-gene relations here were derived automatically, often by joining two papers through a shared chemical. They need not mean that one gene acts on the other.

HNRNPUL2 has its expression controlled by ESR2 [PMID 20884965]; FGF2 [PMID 37664457]; INS [PMID 28628672].
HNRNPUL2 has its state changed by OGA.
HNRNPUL2 is affected by 3-isobutyl-1-methyl-7H-xanthine [PMID 28628672]; 4,4'-sulfonyldiphenol [PMID 31601247, 34186270]; Bisphenol B [PMID 34186270]; FR900359 [PMID 37730182]; Resveratrol [PMID 23557933]; acrylamide [PMID 32763439]; aflatoxin B1 [PMID 27153756, 30157460]; benzo[a]pyrene [PMID 26238291]; bisphenol A [PMID 28628672, 32145629, 34186270, 37567409]; bisphenol F [PMID 34186270]; caffeine [PMID 35688186]; dexamethasone [PMID 28628672]; enzyme inhibitor [PMID 23301498]; folic acid [PMID 21867686]; genistein [PMID 20884965]; hexadecanoic acid [PMID 28073184]; hydrogen peroxide [PMID 18951874]; indometacin [PMID 28628672]; ivermectin [PMID 32959892]; methotrexate [PMID 24449571]; perfluorohexanesulfonic acid [PMID 25812627]; perfluorononanoic acid [PMID 25812627]; perfluorooctane-1-sulfonic acid [PMID 25812627]; perfluorooctanoic acid [PMID 25812627]; ribonucleotide.
HNRNPUL2 is affected by temozolomide [PMID 31758290]; tetrahydropalmatine [PMID 20109541]; thimerosal [PMID 27188386]; titanium dioxide [PMID 30910687]; valproic acid [PMID 23179753, 29154799]; vorinostat [PMID 27188386]; xylitol [PMID 32275922].